Curated chemical-gene interactions, Comparative Toxicogenomics Database (part 2 of 2)
Organism: Mus musculus

- Dichloroacetic Acid inhibits the reaction [[the compound affects cellular iron ion homeostasis] which results in increased abundance of Iron], in Hippocampus, Cell Line (PMID 33259821)
- the compound affects cellular iron ion homeostasis, in Hippocampus, Cell Line (PMID 33259821)
- the compound affects cellular iron ion homeostasis, in Hippocampus, Cells, Cultured (PMID 33259821)
- [the compound affects cellular iron ion homeostasis] which results in increased abundance of Iron, in Hippocampus, Cell Line (PMID 33259821)
- [the compound affects cellular iron ion homeostasis] which results in increased abundance of Iron, in Hippocampus, Cells, Cultured (PMID 33259821)
- Deferoxamine inhibits the reaction [the compound results in decreased cellular metabolic process], in Hippocampus, Cell Line (PMID 33259821)
- Dichloroacetic Acid inhibits the reaction [the compound results in decreased cellular metabolic process], in Hippocampus, Cell Line (PMID 33259821)
- the compound results in decreased cellular metabolic process, in Hippocampus, Cell Line (PMID 33259821)
- the compound results in decreased cellular metabolic process, in Bone Marrow, Cells, Cultured (PMID 37584494)
- the compound results in decreased cellular metabolic process, in Skull, Cell Line (PMID 33233951)
- ALDH2 protein affects the reaction [[the compound affects the susceptibility to lipopolysaccharide, Escherichia coli O111 B4] which affects cellular respiration], in Macrophages (PMID 37638564)
- ALDH2 protein affects the reaction [[the compound affects the susceptibility to lipopolysaccharide, Escherichia coli O111 B4] which affects cellular respiration], in RAW 264.7 Cells (PMID 37638564)
- [the compound affects the susceptibility to lipopolysaccharide, Escherichia coli O111 B4] which affects cellular respiration, in Macrophages (PMID 37638564)
- [the compound affects the susceptibility to lipopolysaccharide, Escherichia coli O111 B4] which affects cellular respiration, in RAW 264.7 Cells (PMID 37638564)
- SYP-5 compound affects the reaction [ALDH2 protein affects the reaction [[the compound affects the susceptibility to lipopolysaccharide, Escherichia coli O111 B4] which affects cellular respiration]], in RAW 264.7 Cells (PMID 37638564)
- SYP-5 compound affects the reaction [[the compound affects the susceptibility to lipopolysaccharide, Escherichia coli O111 B4] which affects cellular respiration], in RAW 264.7 Cells (PMID 37638564)
- [the compound co-treated with diisononyl phthalate] promotes the reaction [OVAL protein results in increased cellular response to reactive oxygen species], in Lung (PMID 29758289)
- Melatonin inhibits the reaction [[the compound co-treated with diisononyl phthalate] promotes the reaction [OVAL protein results in increased cellular response to reactive oxygen species]], in Lung (PMID 29758289)
- Enalapril inhibits the reaction [the compound affects cell volume homeostasis], in Myocardium, Myocytes, Cardiac (PMID 36706861)
- Enalapril inhibits the reaction [the compound affects cell volume homeostasis], in Aorta, Myocytes, Smooth Muscle (PMID 36706861)
- the compound affects cell volume homeostasis, in Myocardium, Myocytes, Cardiac (PMID 36706861)
- the compound affects cell volume homeostasis, in Aorta, Myocytes, Smooth Muscle (PMID 36706861)
- [the compound co-treated with diisononyl phthalate] promotes the reaction [OVAL protein results in decreased collagen fibril organization], in Lung, Epithelium (PMID 29758289)
- dehydroxymethylepoxyquinomicin inhibits the reaction [[the compound co-treated with diisononyl phthalate] promotes the reaction [OVAL protein results in increased connective tissue replacement involved in inflammatory response wound healing]], in Lung, Epithelium (PMID 29758289)
- [the compound co-treated with diisononyl phthalate] promotes the reaction [OVAL protein results in increased connective tissue replacement involved in inflammatory response wound healing], in Lung, Epithelium (PMID 29758289)
- the compound results in increased dendritic cell migration, in Lung, Dendritic Cells (PMID 39992237)
- KIT gene mutant form inhibits the reaction [the compound results in increased dendritic cell migration], in Lung, Dendritic Cells (PMID 39992237)
- the compound results in increased detection of oxidative stress, in Kidney (PMID 36706861)
- [the compound results in increased detection of oxidative stress] which results in decreased abundance of Glutathione, in Kidney (PMID 36706861)
- [the compound co-treated with Benzene] results in increased DNA modification, in Granulocyte-Macrophage Progenitor Cells (PMID 28373009)
- [[the compound co-treated with Benzene] results in increased DNA modification] which results in increased abundance of 8-Hydroxy-2'-Deoxyguanosine, in Granulocyte-Macrophage Progenitor Cells (PMID 28373009)
- 2-(1,3-dimethyl-2,6-dioxo-1,2,3,6-tetrahydro-7H-purin-7-yl)-N-(4-isopropylphenyl)acetamide inhibits the reaction [[Ovalbumin co-treated with the compound] results in increased eosinophil extravasation], in Lung (PMID 23671638)
- capsazepine inhibits the reaction [[Ovalbumin co-treated with the compound] results in increased eosinophil extravasation], in Lung (PMID 23671638)
- [Ovalbumin co-treated with the compound] results in increased eosinophil extravasation, in Lung (PMID 23671638)
- the compound results in increased ferroptosis, in Hippocampus, Cell Line (PMID 33259821)
- [methylone results in increased formaldehyde biosynthetic process] which results in increased secretion of the compound, in Hepatocytes, Cells, Cultured, Extracellular Space (PMID 31494693)
- [N-Methyl-3,4-methylenedioxyamphetamine affects formaldehyde metabolic process] which results in increased secretion of the compound, in Hepatocytes, Cells, Cultured (PMID 30255327)
- [the compound affects mitotic cell cycle process] which results in increased G0 to G1 transition, in Bone Marrow, Cells, Cultured (PMID 37584494)
- PRDX3 protein affects the reaction [[the compound affects mitotic cell cycle process] which results in increased G0 to G1 transition], in Bone Marrow, Cells, Cultured (PMID 37584494)
- [the compound affects mitotic cell cycle process] which results in increased G2/M transition of mitotic cell cycle, in Bone Marrow, Cells, Cultured (PMID 37584494)
- epigallocatechin gallate inhibits the reaction [the compound results in decreased glutathione biosynthetic process], in Brain (PMID 30395894)
- [the compound co-treated with Benzene co-treated with Toluene co-treated with Xylenes] results in decreased glutathione biosynthetic process, in Lung (PMID 24733833)
- the compound results in decreased glutathione biosynthetic process, in Brain (PMID 30395894)
- Dichloroacetic Acid inhibits the reaction [[the compound affects glutathione metabolic process] which results in decreased abundance of Glutathione], in Hippocampus, Cell Line (PMID 33259821)
- the compound affects glutathione metabolic process, in Hippocampus, Cell Line (PMID 33259821)
- [the compound affects glutathione metabolic process] which results in decreased abundance of Glutathione, in Hippocampus, Cell Line (PMID 33259821)
- ALDH2 protein affects the reaction [[the compound affects the susceptibility to lipopolysaccharide, Escherichia coli O111 B4] which affects glycolytic process], in Macrophages (PMID 37638564)
- ALDH2 protein affects the reaction [[the compound affects the susceptibility to lipopolysaccharide, Escherichia coli O111 B4] which affects glycolytic process], in RAW 264.7 Cells (PMID 37638564)
- [the compound affects the susceptibility to lipopolysaccharide, Escherichia coli O111 B4] which affects glycolytic process, in Macrophages (PMID 37638564)
- [the compound affects the susceptibility to lipopolysaccharide, Escherichia coli O111 B4] which affects glycolytic process, in RAW 264.7 Cells (PMID 37638564)
- SYP-5 compound affects the reaction [ALDH2 protein affects the reaction [[the compound affects the susceptibility to lipopolysaccharide, Escherichia coli O111 B4] which affects glycolytic process]], in RAW 264.7 Cells (PMID 37638564)
- SYP-5 compound affects the reaction [[the compound affects the susceptibility to lipopolysaccharide, Escherichia coli O111 B4] which affects glycolytic process], in RAW 264.7 Cells (PMID 37638564)
- [the compound co-treated with diisononyl phthalate] promotes the reaction [OVAL protein results in increased immunoglobulin production involved in immunoglobulin-mediated immune response], in Serum (PMID 29758289)
- epigallocatechin gallate inhibits the reaction [the compound results in increased inflammatory response], in Brain (PMID 30395894)
- the compound affects inflammatory response, in Foot (PMID 29315975)
- the compound results in increased inflammatory response, in Brain (PMID 30395894)
- Meloxicam affects the reaction [the compound affects inflammatory response], in Foot (PMID 29315975)
- [Meloxicam co-treated with Rutin] affects the reaction [the compound affects inflammatory response], in Foot (PMID 29315975)
- Rutin affects the reaction [the compound affects inflammatory response], in Foot (PMID 29315975)
- 2-(1,3-dimethyl-2,6-dioxo-1,2,3,6-tetrahydro-7H-purin-7-yl)-N-(4-isopropylphenyl)acetamide inhibits the reaction [[Ovalbumin co-treated with the compound] results in increased interleukin-1 beta production], in Lung (PMID 23671638)
- capsazepine inhibits the reaction [[Ovalbumin co-treated with the compound] results in increased interleukin-1 beta production], in Lung (PMID 23671638)
- [Ovalbumin co-treated with the compound] results in increased interleukin-1 beta production, in Lung (PMID 23671638)
- 2-(1,3-dimethyl-2,6-dioxo-1,2,3,6-tetrahydro-7H-purin-7-yl)-N-(4-isopropylphenyl)acetamide inhibits the reaction [[Ovalbumin co-treated with the compound] results in increased interleukin-4 production], in Lung (PMID 23671638)
- capsazepine inhibits the reaction [[Ovalbumin co-treated with the compound] results in increased interleukin-4 production], in Lung (PMID 23671638)
- [Ovalbumin co-treated with the compound] results in increased interleukin-4 production, in Lung (PMID 23671638)
- the compound affects lactate metabolic process, in Hippocampus, Cells, Cultured (PMID 33259821)
- [the compound affects lactate metabolic process] which results in increased abundance of Lactic Acid, in Hippocampus, Cells, Cultured (PMID 33259821)
- epigallocatechin gallate inhibits the reaction [the compound affects learning] (PMID 30395894)
- the compound affects learning (PMID 30395894)
- dehydroxymethylepoxyquinomicin inhibits the reaction [[the compound co-treated with diisononyl phthalate] promotes the reaction [OVAL protein results in increased leukocyte migration involved in inflammatory response]], in Lung, Leukocytes, Lymphocytes, Neutrophils (PMID 29758289)
- [the compound co-treated with diisononyl phthalate] promotes the reaction [OVAL protein results in increased leukocyte migration involved in inflammatory response], in Lung, Leukocytes, Lymphocytes, Neutrophils (PMID 29758289)
- the compound results in increased leukocyte migration involved in inflammatory response, in Kidney (PMID 36706861)
- Dichloroacetic Acid inhibits the reaction [[the compound affects lipid catabolic process] which results in increased abundance of 4-hydroxy-2-nonenal], in Hippocampus, Cell Line (PMID 33259821)
- Dichloroacetic Acid inhibits the reaction [[the compound affects lipid catabolic process] which results in increased abundance of Malondialdehyde], in Hippocampus, Cell Line (PMID 33259821)
- the compound affects lipid catabolic process, in Foot (PMID 29315975)
- the compound affects lipid catabolic process, in Liver (PMID 29315975)
- the compound affects lipid catabolic process, in Hippocampus, Cell Line (PMID 33259821)
- [the compound affects lipid catabolic process] which results in increased abundance of 4-hydroxy-2-nonenal, in Hippocampus, Cell Line (PMID 33259821)
- [the compound affects lipid catabolic process] which results in increased abundance of Malondialdehyde, in Hippocampus, Cell Line (PMID 33259821)
- Meloxicam affects the reaction [the compound affects lipid catabolic process], in Foot (PMID 29315975)
- Meloxicam affects the reaction [the compound affects lipid catabolic process], in Liver (PMID 29315975)
- Rutin affects the reaction [the compound affects lipid catabolic process], in Foot (PMID 29315975)
- Rutin affects the reaction [the compound affects lipid catabolic process], in Liver (PMID 29315975)
- [Rutin co-treated with Meloxicam] affects the reaction [the compound affects lipid catabolic process], in Foot (PMID 29315975)
- [Rutin co-treated with Meloxicam] affects the reaction [the compound affects lipid catabolic process], in Liver (PMID 29315975)
- [the compound co-treated with diisononyl phthalate] promotes the reaction [OVAL protein results in increased mast cell degranulation], in Lung, Mast Cells (PMID 29758289)
- the compound results in increased mast cell migration, in Lung, Mast Cells (PMID 39992237)
- KIT gene mutant form inhibits the reaction [the compound results in increased mast cell migration], in Lung, Mast Cells (PMID 39992237)
- epigallocatechin gallate inhibits the reaction [the compound affects memory] (PMID 30395894)
- the compound affects memory (PMID 30395894)
- the compound affects mitotic cell cycle process, in Bone Marrow, Cells, Cultured (PMID 37584494)
- [the compound affects mitotic cell cycle process] which results in decreased mitotic S phase, in Bone Marrow, Cells, Cultured (PMID 37584494)
- PRDX3 protein affects the reaction [[the compound affects mitotic cell cycle process] which results in decreased mitotic S phase], in Bone Marrow, Cells, Cultured (PMID 37584494)
- the compound results in decreased natural killer cell mediated immunity, in Lung (PMID 24060340)
- the compound results in decreased natural killer cell mediated immunity, in Spleen (PMID 24060340)
- the compound affects negative regulation of natural killer cell differentiation, in Lymphocytes (PMID 24060340)
- the compound affects negative regulation of natural killer cell mediated cytotoxicity, in Spleen, Cells, Cultured (PMID 24060340)
- the compound affects negative regulation of natural killer cell mediated cytotoxicity directed against tumor cell target, in Lung (PMID 24060340)
- the compound affects negative regulation of type II interferon production, in Lung (PMID 24060340)
- 2-(1,3-dimethyl-2,6-dioxo-1,2,3,6-tetrahydro-7H-purin-7-yl)-N-(4-isopropylphenyl)acetamide inhibits the reaction [[Ovalbumin co-treated with the compound] results in increased neutrophil extravasation], in Lung (PMID 23671638)
- [Ovalbumin co-treated with the compound] results in increased neutrophil extravasation, in Lung (PMID 23671638)
- [the compound co-treated with Benzene co-treated with Toluene co-treated with Xylenes] results in increased nitric oxide biosynthetic process, in Lung (PMID 24733833)
- ALDH2 protein affects the reaction [[[the compound affects the susceptibility to lipopolysaccharide, Escherichia coli O111 B4] which affects nitric oxide metabolic process] which affects the abundance of Nitric Oxide], in Macrophages (PMID 37638564)
- ALDH2 protein affects the reaction [[[the compound affects the susceptibility to lipopolysaccharide, Escherichia coli O111 B4] which affects nitric oxide metabolic process] which affects the abundance of Nitric Oxide], in RAW 264.7 Cells (PMID 37638564)
- [the compound affects the susceptibility to lipopolysaccharide, Escherichia coli O111 B4] which affects nitric oxide metabolic process, in Macrophages (PMID 37638564)
- [the compound affects the susceptibility to lipopolysaccharide, Escherichia coli O111 B4] which affects nitric oxide metabolic process, in RAW 264.7 Cells (PMID 37638564)
- [[the compound affects the susceptibility to lipopolysaccharide, Escherichia coli O111 B4] which affects nitric oxide metabolic process] which affects the abundance of Nitric Oxide, in Macrophages (PMID 37638564)
- [[the compound affects the susceptibility to lipopolysaccharide, Escherichia coli O111 B4] which affects nitric oxide metabolic process] which affects the abundance of Nitric Oxide, in RAW 264.7 Cells (PMID 37638564)
- SYP-5 compound affects the reaction [ALDH2 protein affects the reaction [[[the compound affects the susceptibility to lipopolysaccharide, Escherichia coli O111 B4] which affects nitric oxide metabolic process] which affects the abundance of Nitric Oxide]], in RAW 264.7 Cells (PMID 37638564)
- SYP-5 compound affects the reaction [[[the compound affects the susceptibility to lipopolysaccharide, Escherichia coli O111 B4] which affects nitric oxide metabolic process] which affects the abundance of Nitric Oxide], in RAW 264.7 Cells (PMID 37638564)
- the compound results in decreased perforin production, in Lung (PMID 24060340)
- the compound promotes the reaction [Benzene results in increased positive regulation of cell death], in Lymphocytes (PMID 28373009)
- Apigenin inhibits the reaction [the compound results in increased positive regulation of cellular extravasation], in Foot (PMID 28422384)
- Apigenin inhibits the reaction [the compound results in increased positive regulation of cellular extravasation], in Liver (PMID 28422384)
- the compound results in increased positive regulation of cellular extravasation, in Foot (PMID 28422384)
- the compound results in increased positive regulation of cellular extravasation, in Liver (PMID 28422384)
- Meloxicam inhibits the reaction [the compound results in increased positive regulation of cellular extravasation], in Foot (PMID 28422384)
- Meloxicam inhibits the reaction [the compound results in increased positive regulation of cellular extravasation], in Liver (PMID 28422384)
- Silymarin inhibits the reaction [the compound results in increased positive regulation of cellular extravasation], in Foot (PMID 28422384)
- Silymarin inhibits the reaction [the compound results in increased positive regulation of cellular extravasation], in Liver (PMID 28422384)
- 2-amino-3-(4'-N,N-bis(2-chloroethyl)amino)phenylpropionic acid N-oxide inhibits the reaction [[the compound co-treated with lipopolysaccharide, E coli O55-B5] results in increased positive regulation of glycolytic process], in RAW 264.7 Cells (PMID 37105513)
- [the compound co-treated with lipopolysaccharide, E coli O55-B5] results in increased positive regulation of glycolytic process, in RAW 264.7 Cells (PMID 37105513)
- [the compound co-treated with Benzene] results in increased positive regulation of hematopoietic stem cell proliferation, in Granulocyte-Macrophage Progenitor Cells (PMID 28373009)
- the compound results in increased positive regulation of inflammatory response, in Lung (PMID 39992237)
- KIT gene mutant form inhibits the reaction [the compound results in increased positive regulation of inflammatory response], in Lung (PMID 39992237)
- the compound results in increased positive regulation of leukotriene production involved in inflammatory response, in Lung (PMID 39992237)
- KIT gene mutant form inhibits the reaction [the compound results in increased positive regulation of leukotriene production involved in inflammatory response], in Lung (PMID 39992237)
- the compound results in increased positive regulation of lymphocyte proliferation, in Lymph Nodes, Lymphocytes (PMID 20677212)
- [the compound co-treated with Benzene] results in decreased positive regulation of multicellular organism growth, in Granulocyte-Macrophage Progenitor Cells (PMID 28373009)
- 2-amino-3-(4'-N,N-bis(2-chloroethyl)amino)phenylpropionic acid N-oxide inhibits the reaction [[the compound co-treated with lipopolysaccharide, E coli O55-B5] results in increased positive regulation of nitric oxide biosynthetic process], in RAW 264.7 Cells (PMID 37105513)
- [the compound co-treated with lipopolysaccharide, E coli O55-B5] results in increased positive regulation of nitric oxide biosynthetic process, in RAW 264.7 Cells (PMID 37105513)
- the compound promotes the reaction [Benzene results in increased positive regulation of reactive oxygen species biosynthetic process], in Erythroid Precursor Cells (PMID 28373009)
- the compound results in increased positive regulation of reactive oxygen species biosynthetic process, in Granulocyte-Macrophage Progenitor Cells (PMID 28373009)
- the compound results in increased positive regulation of reactive oxygen species biosynthetic process, in Erythroid Precursor Cells (PMID 28373009)
- [the compound co-treated with diisononyl phthalate] promotes the reaction [OVAL protein results in increased positive regulation of T-helper 17 type immune response], in Lung, Th17 Cells (PMID 29758289)
- [the compound co-treated with diisononyl phthalate] promotes the reaction [OVAL protein results in increased positive regulation of T-helper 2 cell cytokine production], in Serum, Th2 Cells (PMID 29758289)
- the compound affects protein poly-ADP-ribosylation, in 3T3 Cells (PMID 22479348)
- N-(oxo-5,6-dihydrophenanthridin-2-yl)-N,N-dimethylacetamide hydrochloride affects the reaction [the compound affects protein poly-ADP-ribosylation], in 3T3 Cells (PMID 22479348)
- PARP1 protein affects the reaction [the compound affects protein poly-ADP-ribosylation], in 3T3 Cells (PMID 22479348)
- PARP2 protein affects the reaction [the compound affects protein poly-ADP-ribosylation], in 3T3 Cells (PMID 22479348)
- [Benzene co-treated with the compound] results in increased reactive oxygen species biosynthetic process, in Spleen, Cells (PMID 27339418)
- Benzene promotes the reaction [the compound results in increased reactive oxygen species biosynthetic process], in Bone Marrow Cells (PMID 27339418)
- [the compound co-treated with diisononyl phthalate] promotes the reaction [[OVAL protein results in increased reactive oxygen species biosynthetic process] which results in increased abundance of Reactive Oxygen Species], in Lung (PMID 29758289)
- the compound promotes the reaction [Benzene results in increased reactive oxygen species biosynthetic process], in Bone Marrow Cells (PMID 27339418)
- the compound results in increased reactive oxygen species biosynthetic process, in Bone Marrow Cells (PMID 27339418)
- the compound results in increased reactive oxygen species biosynthetic process, in Spleen, Cells (PMID 27339418)
- Melatonin inhibits the reaction [[the compound co-treated with diisononyl phthalate] promotes the reaction [[OVAL protein results in increased reactive oxygen species biosynthetic process] which results in increased abundance of Reactive Oxygen Species]], in Lung (PMID 29758289)
- Dichloroacetic Acid inhibits the reaction [[the compound affects reactive oxygen species metabolic process] which results in increased abundance of Reactive Oxygen Species], in Hippocampus, Cell Line (PMID 33259821)
- the compound affects reactive oxygen species metabolic process, in Hippocampus, Cell Line (PMID 33259821)
- the compound affects reactive oxygen species metabolic process, in Hippocampus, Cells, Cultured (PMID 33259821)
- the compound affects reactive oxygen species metabolic process, in Bone Marrow, Cells, Cultured (PMID 37584494)
- [the compound affects reactive oxygen species metabolic process] which results in increased abundance of Reactive Oxygen Species, in Hippocampus, Cell Line (PMID 33259821)
- [the compound affects reactive oxygen species metabolic process] which results in increased abundance of Reactive Oxygen Species, in Hippocampus, Cells, Cultured (PMID 33259821)
- [the compound affects reactive oxygen species metabolic process] which results in increased abundance of Reactive Oxygen Species, in Bone Marrow, Cells, Cultured (PMID 37584494)
- PRDX3 protein affects the reaction [[the compound affects reactive oxygen species metabolic process] which results in increased abundance of Reactive Oxygen Species], in Bone Marrow, Cells, Cultured (PMID 37584494)
- the compound affects regulation of heart rate, in Cardiovascular System (PMID 36706861)
- [the compound affects regulation of lipid metabolic process] which results in increased abundance of 11-hydroxydocosahexaenoic acid, in Lung (PMID 39992237)
- [the compound affects regulation of lipid metabolic process] which results in increased abundance of 14-hydroxydocosahexaenoic acid, in Lung (PMID 39992237)
- KIT gene mutant form inhibits the reaction [[the compound affects regulation of lipid metabolic process] which results in increased abundance of 11-hydroxydocosahexaenoic acid], in Lung (PMID 39992237)
- KIT gene mutant form inhibits the reaction [[the compound affects regulation of lipid metabolic process] which results in increased abundance of 14-hydroxydocosahexaenoic acid], in Lung (PMID 39992237)
- the compound results in increased sensory perception of pain, in Foot (PMID 34896366)
- MTDZ compound inhibits the reaction [the compound results in increased sensory perception of pain], in Foot (PMID 34896366)
- the compound affects superoxide dismutase activity, in Foot (PMID 29315975)
- the compound affects superoxide dismutase activity, in Liver (PMID 29315975)
- Meloxicam affects the reaction [the compound affects superoxide dismutase activity], in Foot (PMID 29315975)
- Meloxicam affects the reaction [the compound affects superoxide dismutase activity], in Liver (PMID 29315975)
- [Meloxicam co-treated with Rutin] affects the reaction [the compound affects superoxide dismutase activity], in Foot (PMID 29315975)
- [Meloxicam co-treated with Rutin] affects the reaction [the compound affects superoxide dismutase activity], in Liver (PMID 29315975)
- Rutin affects the reaction [the compound affects superoxide dismutase activity], in Liver (PMID 29315975)
- the compound results in increased vasoconstriction, in Endothelium, Aorta, Thoracic (PMID 39067042)
- TRPA1 gene mutant form inhibits the reaction [the compound results in increased vasoconstriction], in Endothelium, Aorta, Thoracic (PMID 39067042)
- the compound results in decreased wound healing, spreading of cells, in Skull, Cell Line (PMID 33233951)

Compound: Formaldehyde (MeSH D005557)
